Possible Homo sapiens genes, matched automatically to the figure's text: PLG, CXCL2, TLR3, CXCL12

Caption: Regulation of Blood-brain barrier permeability, entry of WNV in the brain and factors involved in the pathogenesis of WNV-induced neuroinvasisve disease. Following inoculation of WNV in the dermis, virus infects and replicates in cells of the mononuclear lineage and neutrophils. Monocytes and neutrophils act as reservoirs for viral replication and dissemination, resulting in an increase in viral load. Recognition of WNV replication by TLR3 in monocytes leads to production of TNF-α and MMP-9 in a dose-dependent manner, resulting in loss of tight junctions, which allows entry of WNV and immune cells into the brain. High viral loads facilitate entry and dissemination of WNV into the brain. Expression of CXCL12 plays an important role in the retention of immune cells in the perivascular spaces of the CNS. Production of MMPs, cathepsins and plasmin by activated/infected monocytes and glial cells are probably involved in migration of cells from the perivascular space into the brain parenchyma. Furthermore, infected glial cells and neurons release neurotoxic mediators, leading to neuronal death. Neuronal death is mediated for a great part via the caspase-9 and caspase-3 pathway, which is dependent on the capsid of WNV. WNV: West Nile virus; TNF-α: Tumor necrosis factor-α; MMP: Matrix metalloproteinases; TLR: Toll-like receptor; CXCL: chemokine; IL: Interleukin; BBB: Blood-brain barrier; glial limitans: a network of foot processes of astrocytes.
Paper: West Nile Virus: Immunity and Pathogenesis. Stephanie M. Lim, et al. Viruses. 2011 Jun;3(6):811-828. PMC3185772, F2
Pathway figure: Regulation of Blood-brain barrier permeability, entry of WNV in the brain and factors involved in the pathogenesis of WNV-induced neuroinvasisve disease
